Participants:
- (13S)-hydroperoxy-(9Z,11E)-octadecadienoate [13(S)-HPODE(1−)]: CHEBI:57466; formula C18H31O4, charge -1; SMILES CCCCC[C@@H](/C=C/C=C\CCCCCCCC(=O)[O-])OO
- (12R,13R)-epoxy-(11S)-hydroxy-(9Z)-octadecenoate [12R(13R)-epoxy-11S-hydroxy-9(Z)-octadecenoate(1−)]: CHEBI:194412; formula C18H31O4, charge -1; SMILES CCCCC[C@H]1O[C@@H]1[C@@H](O)/C=C\CCCCCCCC(=O)[O-]
Reaction SMILES (left to right): CCCCC[C@@H](/C=C/C=C\CCCCCCCC(=O)[O-])OO>>CCCCC[C@H]1O[C@@H]1[C@@H](O)/C=C\CCCCCCCC(=O)[O-]
Status: approved, chemically balanced.

Enzymes curated in Swiss-Prot (1 proteins, 1 organisms):
- Pyricularia oryzae (strain 70-15 / ATCC MYA-4617 / FGSC 8958) (Rice blast fungus) (Magnaporthe oryzae): MGG_10859, Bifunctional dioxygenase (DOX)-epoxy alcohol synthase (EAS) (G4N2X9; physiological direction left-to-right; experimental; PMID:25121983)

Literature: PMID:25121983

These participants make up RHEA:75679: (13S)-hydroperoxy-(9Z,11E)-octadecadienoate = (12R,13R)-epoxy-(11S)-hydroxy-(9Z)-octadecenoate
